Differential metabolite KEGG pathway that regulates the specific deposition of IMP in Jingyuan chicken breast muscle and leg muscle tissue
Integrating proteomics and metabolomics to elucidate the molecular network regulating of inosine monophosphate-specific deposition in Jingyuan chicken. Zengwen Huang, et al. Poult Sci. 2023 Dec;102(12):103118. PMC10590753, F8

Diagram of the differential metabolite KEGG pathway that regulates the specific deposition of IMP in Jingyuan chicken breast muscle and leg muscle tissue. The red circle represents the upregulated metabolite in the negative ion mode, the yellow circle represents the downregulated metabolite in the positive and negative ion mode, the green circle represents the downregulated metabolite in the negative ion mode, and the blue circle represents the downregulated metabolite in the positive ion mode. The dashed red box represents the target substance IMP.

Text mining of the figure suggests these Homo sapiens genes: ATP8A2, AFM, GTF2A1L, STON1-GTF2A1L, APRT, MFAP1, MTG1, NT5C2, IMPA1, BRAP, NDUFAB1, CPAT1, ADA, ADAD1, ADAD2, ADAR, ADARB1, ADARB2, ADAT1, ADAT2, ADAT3, SON, COL14A1, SULT1E1, FBLIM1, GOPC, CA1
